A lipid-related gene of Mus musculus (LIPID MAPS Proteome Database).

Function: Membrane glycoproteins implicated in the pathologic deposition of cholesterol in arterial walls during atherogenesis. Two types of receptor subunits exist. These receptors mediate the endocytosis of a diverse group of macromolecules, including modified low density lipoproteins (LDL).
Similarity: Contains 1 collagen-like domain. {ECO:0000305}.
Similarity: Contains 1 SRCR domain. {ECO:0000255 PROSITE- ProRule:PRU00196}.
Subcellular Location: Membrane; Single-pass type II membrane protein.
Subunit: Homotrimer.
KEGG pathways: Phagosome
Reactome pathways: Binding and Uptake of Ligands by Scavenger Receptors; Scavenging by Class A Receptors
GO function: low-density lipoprotein particle binding (IMP); scavenger receptor activity (IEA)
GO process: cholesterol transport (IMP); lipoprotein transport (IMP); plasma lipoprotein particle clearance (IMP); positive regulation of cholesterol storage (IMP); positive regulation of macrophage derived foam cell differentiation (IGI)
GO component: collagen trimer (IEA); cytoplasmic vesicle (IEA); cytosol (IEA); integral component of membrane (IEA); low-density lipoprotein particle (IEA); plasma membrane (TAS)
Domains: Collagen triple helix repeat; Macrophage scavenger receptor; SRCR domain; SRCR-like domain

Together, these records describe Msr1, macrophage scavenger receptor 1 (Mus musculus).